Glycolysis in Caulobacter sp. (strain K31)

Class: Carbohydrate degradation

Sub-pathway: D-glyceraldehyde 3-phosphate and glycerone phosphate from D-glucose
Step 2 of 4: Glucose-6-phosphate isomerase, gene pgi (Caul_4688), UniProt B0T2Y6, EC 5.3.1.9
  alpha-D-glucose 6-phosphate = beta-D-fructose 6-phosphate [RHEA:11816]
  Location: Cytoplasm
  Evidence for the pathway: by sequence model

Sub-pathway: pyruvate from D-glyceraldehyde 3-phosphate
Step 2 of 5: Phosphoglycerate kinase, gene pgk (Caul_0766), UniProt B0SUL9, EC 2.7.2.3
  (2R)-3-phosphoglycerate + ATP = (2R)-3-phospho-glyceroyl phosphate + ADP [RHEA:14801]
  Location: Cytoplasm
  Evidence for the pathway: by sequence model
Step 3 of 5: 2,3-bisphosphoglycerate-dependent phosphoglycerate mutase, gene gpmA (Caul_1210), UniProt B0SY17, EC 5.4.2.11
  (2R)-2-phosphoglycerate = (2R)-3-phosphoglycerate [RHEA:15901]
  Function: Catalyzes the interconversion of 2-phosphoglycerate and 3-phosphoglycerate.
  Evidence for the pathway: by sequence model
Step 4 of 5: Enolase, gene eno (Caul_2762), UniProt B0SYX8, EC 4.2.1.11
  (2R)-2-phosphoglycerate = phosphoenolpyruvate + H2O [RHEA:10164]
  Cofactors: Mg(2+)
  Location: Cytoplasm. Secreted. Cell surface
  Evidence for the pathway: by sequence model
